Metabolic Pathway of Natural Antioxidants, Antioxidant Enzymes and ROS Providence
Metabolic Pathway of Natural Antioxidants, Antioxidant Enzymes and ROS Providence. Bernhard Huchzermeyer, et al. Antioxidants (Basel). 2022 Apr;11(4):761. PMC9025363, F7

An overview of responses to salt and drought stress. Responses observed under stress are boxed in red. Green boxes are listing strategies successfully used by stress-tolerant accessions of investigated plant species to avoid adverse effects of stress. Not all of the listed strategies are used by an individual plant. The preferred response of a plant species depends on the respective genetic potential. Moreover, responses may be scaled depending on the developmental and nutritional state of a plant when exposed to stress.
